Module: Pyruvate:ferredoxin oxidoreductase
KEGG module M00310
Type: Structural complex
This entry has been withdrawn from the current release.

Reaction steps
Step 1: Pyruvate => Acetyl-CoA. 2 Reduced ferredoxin + Acetyl-CoA + CO2 + 2 H+ <=> 2 Oxidized ferredoxin + Pyruvate + CoA (R01196, EC 1.2.7.1, 1.2.7.11); catalysed by pyruvate ferredoxin oxidoreductase alpha subunit (porA, K00169), pyruvate ferredoxin oxidoreductase beta subunit (porB, K00170), pyruvate ferredoxin oxidoreductase delta subunit (porD, K00171), pyruvate ferredoxin oxidoreductase gamma subunit (porC, porG, K00172).

Required orthologs, block by block
Step 1: complex of pyruvate ferredoxin oxidoreductase alpha subunit (porA, K00169) + pyruvate ferredoxin oxidoreductase beta subunit (porB, K00170) + pyruvate ferredoxin oxidoreductase delta subunit (porD, K00171) + pyruvate ferredoxin oxidoreductase gamma subunit (porC, porG, K00172)

Logical definition
K00169+K00170+K00171+K00172
